MNXR179534: RXN-8352

Reaction: brassicasterol (MNXM1370963) + H(+) (MNXM1) + NADPH (MNXM738702) = 24-epicampesterol (MNXM35629) + NADP(+) (MNXM5)
Mass and charge balanced.

The same reaction in each source database:
- ModelSEED rxn30959 (RXN-8352; reac_1079): NADP + (24S)-methylcholest-5-en-3beta-ol = NADPH + H+ + Brassicasterol
